Reaction catalysed:
- N,N'-diacetylchitobiose(out) + N(pros)-phospho-L-histidyl-[protein] = diacetylchitobiose-6'-phosphate(in) + L-histidyl-[protein]
Rhea reactions: N,N'-diacetylchitobiose(out) + N(pros)-phospho-L-histidyl-[protein] = diacetylchitobiose-6'-phosphate(in) + L-histidyl-[protein] (RHEA:33423)

Swiss-Prot proteins (3 in 3 organisms):
- Escherichia coli (strain K12): chbB (P69795)
- Escherichia coli O157:H7: chbB (P69830)
- Escherichia coli O6:H1 (strain CFT073 / ATCC 700928 / UPEC): chbB (P69796)

This is EC 2.7.1.196, protein-N(pi)-phosphohistidine--N,N'-diacetylchitobiose phosphotransferase.
Other names: chitobiose PTS permease; N,N'-diacetylchitobiose PTS permease
Class: Transferases (EC 2.-.-.-) > Transferring phosphorus-containing groups (EC 2.7.-.-) > Phosphotransferases with an alcohol group as acceptor (EC 2.7.1.-)
Comments:
- This enzyme is a component (known as enzyme II) of a phosphoenolpyruvate (PEP)-dependent, sugar transporting phosphotransferase system (PTS).
- The system, which is found only in prokaryotes, simultaneously transports its substrate from the periplasm or extracellular space into the cytoplasm and phosphorylates it.
- The phosphate donor, which is shared among the different systems, is a phospho-carrier protein of low molecular mass that has been phosphorylated by EC 2.7.3.9.
- Enzyme II, on the other hand, is specific for a particular substrate, although in some cases alternative substrates can be transported with lower efficiency.
- The reaction involves a successive transfer of the phosphate group to several amino acids within the enzyme before the final transfer to the substrate.
- Formerly EC 2.7.1.69.
